Curated chemical-gene interactions, Comparative Toxicogenomics Database
Organism: organism not stated

The compound results in increased acetylation of protein:
- FOXO1 (PMID 15788402)
- RPS6KB1 (PMID 23248098)

The compound results in decreased activity of protein:
- PARP1 (PMID 7590113)
- SIRT1 (PMID 17452443)

The compound affects the localization of protein:
- FOXO1 (PMID 15788402)

Interactions in context:
- the compound inhibits the reaction [lipopolysaccharide, E. coli O26-B6 results in increased expression of CXCL8 mRNA] (PMID 24603311)
- the compound results in increased expression of and results in increased acetylation of EP300 protein (PMID 23297412)
- [the compound co-treated with trichostatin A] inhibits the reaction [FOXO1 protein binds to SIRT1 protein] (PMID 15788402)
- the compound inhibits the reaction [Hydrogen Peroxide results in increased localization of FOXO1 protein] (PMID 15788402)
- the compound inhibits the reaction [Resveratrol results in increased localization of FOXO1 protein] (PMID 15788402)
- the compound promotes the reaction [Tetradecanoylphorbol Acetate results in increased expression of IFNG mRNA] (PMID 24603311)
- the compound inhibits the reaction [lipopolysaccharide, E. coli O26-B6 results in increased expression of IL1B mRNA] (PMID 24603311)
- the compound promotes the reaction [Tetradecanoylphorbol Acetate results in increased expression of IL2 mRNA] (PMID 24603311)
- the compound affects the reaction [geranylgeranylacetone results in increased expression of KCNA5 protein] (PMID 21232033)
- PARP1 protein affects the chemical synthesis of the compound (PMID 16026317)
- [Resveratrol promotes the reaction [SIRT1 protein binds to RUNX2 protein]] inhibits the reaction [the compound results in increased expression of PPARG] (PMID 22539994)
- [Resveratrol results in decreased acetylation of RUNX2 protein] inhibits the reaction [the compound results in increased expression of PPARG] (PMID 22539994)
- the compound binds to and results in decreased activity of SIRT1 protein (PMID 18849969)

Effects on cell and tissue processes:
- the compound results in decreased leukocyte chemotaxis, in Neutrophils (PMID 11359455)

Compound: Niacinamide (MeSH D009536)
